Type: synthetic organic

Targets:
- TRPA1 [Trpa1] (activator, activation, selective; pEC50 6.3; mouse; PMID 24291101)
- TRPA1 [TRPA1] (activator, activation, selective; pEC50 6.3; human; PMID 24291101)
- TRPA1 [Trpa1] (activator, activation, selective; pEC50 6.3; rat; PMID 24291101)

Ligand: ASP7663